Visualize interactions between the hub-genes in a co-expression blue module using GeneMAINA
The induction effect of hydroxyurea and metformin on fetal globin in the K562 cell line. Mohammad Eini, et al. Mol Med. 2025;31(NA). PMC11978054, F5

Visualize interactions between the hub-genes in a co-expression blue module using GeneMAINA. The gene relationships indicate that IGF2BP1 and GCNT2 genes play a significant role in the γ-globin switching pathway by influencing the synthesis of the gamma chain. These genes are among the important genes involved in this pathway

Automatic matches of the figure's words to Homo sapiens gene names (unchecked): MGLL, LMCD1, STK32B, NEURL1B, SOX6, CAPRIN2, PDE3A, HBB, CDK14, THRB, ARHGEF37, AKR1C3, KRT19, GCNT2, UBE2E2, CAV2, IGF2BP1, SNTA1, SYCP2L, LIN28B, IGF2BP3, HEPH, HBD, GPR65, COL4A5, ANKRD36B
